ZntR regulon
Reinekea sp. MED297, RegPrecise 3

Biological process: Zinc resistance
Effector: Zinc ion, (Zn2+)
Regulator family: MerR
Regulator locus tag: MED297_20437
Regulog: ZntR - Oceanospirillales/Alteromonadales
Regulator type: Transcription factor
Regulation mode: activator
Size: 1 genes in 1 operons
Method: comparative genomics reconstruction; positions are relative to the first gene's start codon

Regulated operons:
Operon zntA
  Site: ACTCTATAGTAAGCTCGAATGT at -18 (score 4.8)
  zntA (MED297_07836): Lead, cadmium, zinc and mercury transporting ATPase (EC 3.6.3.3) (EC 3.6.3.5)
